EC 6.3.5.5: carbamoyl-phosphate synthase (glutamine-hydrolyzing)

Other names: carbamoyl phosphate synthetase; carbamoyl phosphate synthetase (glutamine); carbamoyl-phosphate synthetase (glutamine-hydrolyzing); carbamoylphosphate synthetase II; CPS; GD-CPSase; glutamine-dependent carbamoyl-phosphate synthase; glutamine-dependent carbamoyl phosphate synthetase
Class: Ligases (EC 6.-.-.-) > Forming carbon-nitrogen bonds (EC 6.3.-.-) > Carbon--nitrogen ligases with glutamine as amido-N-donor (EC 6.3.5.-)
Reaction catalysed:
- hydrogencarbonate + L-glutamine + 2 ATP + H2O = carbamoyl phosphate + L-glutamate + 2 ADP + phosphate + 2 H(+)
Rhea reactions: hydrogencarbonate + L-glutamine + 2 ATP + H2O = carbamoyl phosphate + L-glutamate + 2 ADP + phosphate + 2 H(+) (RHEA:18633)
Comments:
- The product carbamoyl phosphate is an intermediate in the biosynthesis of arginine and the pyrimidine nucleotides.
- The enzyme from Escherichia coli has three separate active sites, which are connected by a molecular tunnel that is almost 100 A in length.
- The amidotransferase domain within the small subunit of the enzyme hydrolyzes glutamine to ammonia via a thioester intermediate.
- The ammonia migrates through the interior of the protein, where it reacts with carboxyphosphate to produce the carbamate intermediate.
- The carboxyphosphate intermediate is formed by the phosphorylation of hydrogencarbonate by ATP at a site contained within the N-terminal half of the large subunit.
- The carbamate intermediate is transported through the interior of the protein to a second site within the C-terminal half of the large subunit, where it is phosphorylated by another ATP to yield the final product, carbamoyl phosphate. cf. EC 6.3.4.16.
- Formerly EC 2.7.2.9.
Cofactors recorded on its proteins: Mg(2+) (265), Mn(2+) (265), Zn(2+) (7)
Pathways recorded on its proteins:
- Amino-acid biosynthesis; L-arginine biosynthesis; carbamoyl phosphate from bicarbonate (451)
- Pyrimidine metabolism; UMP biosynthesis via de novo pathway; (S)-dihydroorotate from bicarbonate (449)

Swiss-Prot proteins (465 in 332 organisms):
- Acidobacterium capsulatum (strain ATCC 51196 / DSM 11244 / BCRC 80197 / JCM 7670 / NBRC 15755 / NCIMB 13165 / 161): carB (C1F1S6)
- Acinetobacter baylyi (strain ATCC 33305 / BD413 / ADP1): carA (Q6F8M7)
- Agathobacter rectalis (strain ATCC 33656 / DSM 3377 / JCM 17463 / KCTC 5835 / VPI 0990) (Eubacterium rectale): carB (C4ZEK2)
- Agrobacterium fabrum (strain C58 / ATCC 33970) (Agrobacterium tumefaciens (strain C58)): carA (Q8UDF7), carB (Q8UDE9)
- Akkermansia muciniphila (strain ATCC BAA-835 / DSM 22959 / JCM 33894 / BCRC 81048 / CCUG 64013 / CIP 107961 / Muc): carA (B2URJ0)
- Aquifex aeolicus (strain VF5): carA (O66727), carB1 (O67869), carB2 (O67233)
- Arabidopsis thaliana (Mouse-ear cress): CARA (Q9LVW7), CARB (Q42601)
- Archaeoglobus fulgidus (strain ATCC 49558 / DSM 4304 / JCM 9628 / NBRC 100126 / VC-16): carA (O28995), carB (O28994)
- Arthrobacter sp. (strain FB24): carB (A0JX72)
- Aspergillus clavatus (strain ATCC 1007 / CBS 513.65 / DSM 816 / NCTC 3887 / NRRL 1 / QM 1276 / 107): cpa1 (A1CA18)
- Aspergillus fischeri (strain ATCC 1020 / DSM 3700 / CBS 544.65 / FGSC A1164 / JCM 1740 / NRRL 181 / WB 181) (Neosartorya fischeri): cpa1 (A1CZ92)
- Aspergillus fumigatus (strain ATCC MYA-4609 / CBS 101355 / FGSC A1100 / Af293) (Neosartorya fumigata): cpa1 (Q4WU09)
- Aspergillus nidulans (strain FGSC A4 / ATCC 38163 / CBS 112.46 / NRRL 194 / M139) (Emericella nidulans): cpa-1 (Q5BB37), pyrABCN (O93937)
- Aspergillus niger (strain ATCC MYA-4892 / CBS 513.88 / FGSC A1513): cpa1 (A2R9B9)
- Aspergillus oryzae (strain ATCC 42149 / RIB 40) (Yellow koji mold): cpa1 (Q2U913)
- Bacillus anthracis: carA (Q81WF1), carB (Q81WF2)
- Bacillus anthracis (strain A0248): carB (C3P656)
- Bacillus anthracis (strain CDC 684 / NRRL 3495): carB (C3L740)
- Bacillus caldolyticus: carA (P52557), carB (P46537)
- Bacillus cereus (strain 03BB102): carB (C1EPQ0)
- Bacillus cereus (strain AH187): carB (B7HLM0)
- Bacillus cereus (strain AH820): carB (B7JJX3)
- Bacillus cereus (strain ATCC 10987 / NRS 248): carA (Q732I2), carB (Q732I3)
- Bacillus cereus (strain ATCC 14579 / DSM 31 / CCUG 7414 / JCM 2152 / NBRC 15305 / NCIMB 9373 / NCTC 2599 / NRRL B-3711): carA (Q819S2), carB (Q819S3)
- Bacillus cereus (strain B4264): carB (B7H6M2)
- Bacillus cereus (strain G9842): carB (B7IUP6)
- Bacillus cereus (strain Q1): carB (B9IVW3)
- Bacillus cereus (strain ZK / E33L): carA (Q636D9), carB (Q636E0)
- Bacillus cytotoxicus (strain DSM 22905 / CIP 110041 / 391-98 / NVH 391-98): carB (A7GRL1)
- Bacillus mycoides (strain KBAB4) (Bacillus weihenstephanensis): carB (A9VTC6)
- Bacillus subtilis (strain 168): pyrAA (P25993), pyrAB (P25994), carA (P36838), carB (P18185)
- Bacillus thuringiensis (strain Al Hakam): carB (A0RHQ8)
- Bacillus thuringiensis subsp. konkukian (strain 97-27): carA (Q6HES7), carB (Q6HES8)
- Bartonella bacilliformis (strain ATCC 35685 / KC583 / Herrer 020/F12,63): carA (A1UTE8)
- Bartonella henselae (strain ATCC 49882 / DSM 28221 / CCUG 30454 / Houston 1) (Rochalimaea henselae): carA (Q6G5M0)
- Bartonella quintana (strain Toulouse) (Rochalimaea quintana): carA (Q6FZ66)
- Bartonella tribocorum (strain DSM 28219 / CCUG 45778 / CIP 105476 / IBS 506): carA (A9IWF8)
- Beutenbergia cavernae (strain ATCC BAA-8 / DSM 12333 / CCUG 43141 / JCM 11478 / NBRC 16432 / NCIMB 13614 / HKI 0122): carB (C5C687)
- Bifidobacterium adolescentis (strain ATCC 15703 / DSM 20083 / NCTC 11814 / E194a): carB (A1A0T4)
- Bifidobacterium animalis subsp. lactis (strain AD011): carB (B8DTW3)
- Bifidobacterium longum (strain DJO10A): carA (B3DQ31), carB (B3DQ32)
- Bifidobacterium longum (strain NCC 2705): carA (Q8G816), carB (Q8G815)
- Bifidobacterium longum subsp. infantis (strain ATCC 15697 / DSM 20088 / JCM 1222 / NCTC 11817 / S12): carA (B7GPW1), carB (B7GPW2)
- Bradyrhizobium diazoefficiens (strain JCM 10833 / BCRC 13528 / IAM 13628 / NBRC 14792 / USDA 110): carA (Q89DR8)
- Brucella abortus (strain 2308): carA (Q2YM22)
- Brucella abortus (strain S19): carA (B2S6U9)
- Brucella abortus biovar 1 (strain 9-941): carA (Q57C28)
- Brucella anthropi (strain ATCC 49188 / DSM 6882 / CCUG 24695 / JCM 21032 / LMG 3331 / NBRC 15819 / NCTC 12168 / Alc 37) (Ochrobactrum anthropi): carA (A6WZJ5)
- Brucella canis (strain ATCC 23365 / NCTC 10854 / RM-666): carA (A9M6F1)
- Brucella melitensis biotype 1 (strain ATCC 23456 / CCUG 17765 / NCTC 10094 / 16M): carA (Q8YIB8), carB (Q8YIC2)
- Brucella melitensis biotype 2 (strain ATCC 23457): carA (C0REC2)
- Brucella ovis (strain ATCC 25840 / 63/290 / NCTC 10512): carA (A5VRM1)
- Brucella suis (strain ATCC 23445 / NCTC 10510): carA (B0CHS0)
- Brucella suis biovar 1 (strain 1330): carA (Q8FZJ8), carB (Q8FZJ3)
- Buchnera aphidicola subsp. Acyrthosiphon pisum (strain APS) (Acyrthosiphon pisum symbiotic bacterium): carA (P57245), carB (P57244)
- Buchnera aphidicola subsp. Baizongia pistaciae (strain Bp): carA (P59576), carB (P59448)
- Buchnera aphidicola subsp. Schizaphis graminum (strain Sg): carA (Q8K9Z6), carB (Q8K9Z7)
- Caenorhabditis elegans: pyr-1 (Q18990)
- Caldanaerobacter subterraneus subsp. tengcongensis (strain DSM 15242 / JCM 11007 / NBRC 100824 / MB4) (Thermoanaerobacter tengcongensis): carA (Q8RBK1), carB (Q8RBK0)
- Campylobacter jejuni subsp. jejuni serotype O:2 (strain ATCC 700819 / NCTC 11168): carA (Q9PMG8), carB (Q9PIL7)
- Candida albicans (strain SC5314 / ATCC MYA-2876) (Yeast): CPA1 (Q5AML6)
- Candida glabrata (strain ATCC 2001 / BCRC 20586 / JCM 3761 / NBRC 0622 / NRRL Y-65 / CBS 138) (Yeast) (Nakaseomyces glabratus): CPA1 (Q6FQ30)
- Caulobacter vibrioides (strain ATCC 19089 / CIP 103742 / CB 15) (Caulobacter crescentus): carA (Q9A4J7), carB (Q9A4D6)
- Chaetomium globosum (strain ATCC 6205 / CBS 148.51 / DSM 1962 / NBRC 6347 / NRRL 1970) (Soil fungus): CPA1 (Q2H132)
- Chlorobaculum tepidum (strain ATCC 49652 / DSM 12025 / NBRC 103806 / TLS) (Chlorobium tepidum): carA (Q8KGA2)
- Clavibacter michiganensis subsp. michiganensis (strain NCPPB 382): carB (A5CRX5)
- Clavibacter sepedonicus (Clavibacter michiganensis subsp. sepedonicus): carB (B0REV9)
- Clostridium acetobutylicum (strain ATCC 824 / DSM 792 / JCM 1419 / IAM 19013 / LMG 5710 / NBRC 13948 / NRRL B-527 / VKM B-1787 / 2291 / W): carA (Q97FT2), carB (Q97FT3)
- Clostridium beijerinckii (strain ATCC 51743 / NCIMB 8052) (Clostridium acetobutylicum): carB (A6LPD9)
- Clostridium botulinum (strain Alaska E43 / Type E3): carB (B2UX86)
- Clostridium botulinum (strain Eklund 17B / Type B): carB (B2THH3)
- Clostridium botulinum (strain Kyoto / Type A2): carB (C1FNY3)
- Clostridium botulinum (strain Langeland / NCTC 10281 / Type F): carB (A7GE89)
- Clostridium botulinum (strain Loch Maree / Type A3): carB (B1KT07)
- Clostridium perfringens (strain 13 / Type A): carA (Q8XHB2), carB (Q8XHB3)
- Clostridium perfringens (strain ATCC 13124 / DSM 756 / JCM 1290 / NCIMB 6125 / NCTC 8237 / Type A): carB (Q0TM79)
- Clostridium perfringens (strain SM101 / Type A): carB (Q0SPY4)
- Coccidioides immitis (strain RS) (Valley fever fungus): CPA1 (Q1DUF5)
- Corynebacterium diphtheriae (strain ATCC 700971 / NCTC 13129 / Biotype gravis): carA (Q6NH15)
- Corynebacterium efficiens (strain DSM 44549 / YS-314 / AJ 12310 / JCM 11189 / NBRC 100395): carA (Q8FT41), carB (Q8FT42)
- Corynebacterium glutamicum (strain ATCC 13032 / DSM 20300 / JCM 1318 / BCRC 11384 / CCUG 27702 / LMG 3730 / NBRC 12168 / NCIMB 10025 / NRRL B-2784 / 534): carA (P58893), carB (P58939)
- Cutaneotrichosporon cutaneum (Yeast) (Trichosporon cutaneum): argA (P46056)
- Cutibacterium acnes (strain DSM 16379 / KPA171202) (Propionibacterium acnes): carB (Q6A914)
- Cyanidium caldarium (Red alga): carA (O19886)
- Debaryomyces hansenii (strain ATCC 36239 / CBS 767 / BCRC 21394 / JCM 1990 / NBRC 0083 / IGC 2968) (Yeast) (Torulaspora hansenii): CPA1 (Q6BJG4)
- Deinococcus deserti (strain DSM 17065 / CIP 109153 / LMG 22923 / VCD115): carB (C1CXR4)
- Deinococcus geothermalis (strain DSM 11300 / CIP 105573 / AG-3a): carA (Q1IWN0), carB (Q1IWM0)
- Deinococcus radiodurans (strain ATCC 13939 / DSM 20539 / JCM 16871 / CCUG 27074 / LMG 4051 / NBRC 15346 / NCIMB 9279 / VKM B-1422 / R1): carA (Q9RWI4), carB (Q9RWK0)
- Desulforudis audaxviator (strain MP104C): carB (B1I4M8)
- Desulfovibrio desulfuricans (strain ATCC 27774 / DSM 6949 / MB): carA (B8IZS6)
- Dictyostelium discoideum (Social amoeba): pyr1-3 (P20054)
- Drosophila melanogaster (Fruit fly): r (P05990)
- Enterococcus faecalis (strain ATCC 700802 / V583): carB (Q834E2)
- Eremothecium gossypii (strain ATCC 10895 / CBS 109.51 / FGSC 9923 / NRRL Y-1056) (Yeast) (Ashbya gossypii): CPA1 (Q752N9), CPA2 (Q75D66)
- Escherichia coli (strain K12): carA (P0A6F1), carB (P00968)
- Escherichia coli O157:H7: carA (P0A6F2), carB (P63737)
- Escherichia coli O6:H1 (strain CFT073 / ATCC 700928 / UPEC): carA (Q8FLB1), carB (Q8FLB0)
- Exiguobacterium artemiae (strain DSM 17290 / CCUG 55495 / CIP 109462 / JCM 13490 / 255-15) (Exiguobacterium sibiricum): carB (B1YIR9)
- Exiguobacterium sp. (strain ATCC BAA-1283 / AT1b): carB (C4L5W3)
- Fusobacterium nucleatum subsp. nucleatum (strain ATCC 25586 / DSM 15643 / BCRC 10681 / CIP 101130 / JCM 8532 / KCTC 2640 / LMG 13131 / VPI 4355): carA (Q8RG87), carB (Q8RG86)
- Gemmatimonas aurantiaca (strain DSM 14586 / JCM 11422 / NBRC 100505 / T-27): carB (C1A4I5)
- Geobacillus stearothermophilus (Bacillus stearothermophilus): pyrAB (O50302), carA (P54324), carB (Q9ZB63)
- Gracilaria tenuistipitata var. liui (Red alga): carA (Q6B940)
- Haemophilus ducreyi (strain 35000HP / ATCC 700724): carA (Q7VP66), carB (Q7VP67)
- Halalkalibacterium halodurans (strain ATCC BAA-125 / DSM 18197 / FERM 7344 / JCM 9153 / C-125) (Bacillus halodurans): pyrAA (Q9K9V8), pyrAB (Q9K9V9), carA (Q9K8V6), carB (Q9K8V7)
- Halobacterium salinarum (strain ATCC 29341 / DSM 671 / R1): carA (B0R6F1)
- Halobacterium salinarum (strain ATCC 700922 / JCM 11081 / NRC-1) (Halobacterium halobium): carA (Q9HP42), carB (Q9HP43)
- Halomonas eurihalina: carA (Q8RSS4), carB (Q8RSS3)
- Halothermothrix orenii (strain H 168 / OCM 544 / DSM 9562): carB (B8D1H3)
- Helicobacter acinonychis (strain Sheeba): carA (Q17VI1)
- Helicobacter hepaticus (strain ATCC 51449 / 3B1): carA (Q7VHS5)
- Helicobacter pylori (strain ATCC 700392 / 26695) (Campylobacter pylori): carA (O25835), carB (O25577)
- Helicobacter pylori (strain J99 / ATCC 700824) (Campylobacter pylori J99): carA (Q9ZJY9), carB (Q9ZKT2)
- Homo sapiens (Human): CAD (P27708)
- Hyperthermus butylicus (strain DSM 5456 / JCM 9403 / PLM1-5): carB (A2BJL3)
- Hyphomonas neptunium (strain ATCC 15444): carA (Q0BY73)
- Kineococcus radiotolerans (strain ATCC BAA-149 / DSM 14245 / SRS30216): carB (A6WCC6)
- Kluyveromyces lactis (strain ATCC 8585 / CBS 2359 / DSM 70799 / NBRC 1267 / NRRL Y-1140 / WM37) (Yeast) (Candida sphaerica): CPA1 (Q6CIQ1)
- Kocuria rhizophila (strain ATCC 9341 / DSM 348 / NBRC 103217 / DC2201): carB (B2GI87)
- Koribacter versatilis (strain Ellin345): carB (Q1IPK2)
- Lachnoclostridium phytofermentans (strain ATCC 700394 / DSM 18823 / ISDg) (Clostridium phytofermentans): carB (A9KI94)
- Lacticaseibacillus casei (strain BL23) (Lactobacillus casei): carB (B3WEF5)
- Lacticaseibacillus paracasei (strain ATCC 334 / BCRC 17002 / CCUG 31169 / CIP 107868 / KCTC 3260 / NRRL B-441) (Lactobacillus paracasei): carB (Q038Z2)
- Lactiplantibacillus plantarum (strain ATCC BAA-793 / NCIMB 8826 / WCFS1) (Lactobacillus plantarum): pyrAA (P77885), pyrAB (P77886), carA (O08317), carB1 (Q9RLS9)
- Lactobacillus acidophilus (strain ATCC 700396 / NCK56 / N2 / NCFM): carB (Q5FJC0)
- Lactobacillus delbrueckii subsp. bulgaricus (strain ATCC BAA-365 / Lb-18): carB (Q047M8)
- Lactobacillus helveticus (strain DPC 4571): carB (A8YVZ3)
- Lactobacillus johnsonii (strain CNCM I-12250 / La1 / NCC 533): carB (Q74J34)
- Lactococcus lactis subsp. cremoris (strain MG1363): carA (Q9L4N5), carB (O32771)
- Lactococcus lactis subsp. cremoris (strain SK11): carB (Q02YG5)
- Lactococcus lactis subsp. lactis (strain IL1403) (Streptococcus lactis): carA (Q9CF80), carB (Q9CFV2)
- Latilactobacillus sakei subsp. sakei (strain 23K) (Lactobacillus sakei subsp. sakei): carB (Q38X24)
- Lawsonia intracellularis (strain PHE/MN1-00): carA (Q1MPN3)
- Leptospira borgpetersenii serovar Hardjo-bovis (strain JB197): carA (Q04R57)
- Leptospira borgpetersenii serovar Hardjo-bovis (strain L550): carA (Q04ZG6)
- Leptospira interrogans serogroup Icterohaemorrhagiae serovar Lai (strain 56601): carA (Q8F6R2), carB (Q8F832)
- Leptospira interrogans serogroup Icterohaemorrhagiae serovar copenhageni (strain Fiocruz L1-130): carA (Q72PK5), carB (Q72NF1)
- Leuconostoc citreum (strain KM20): carB (B1MZ74)
- Leuconostoc mesenteroides subsp. mesenteroides (strain ATCC 8293 / DSM 20343 / BCRC 11652 / CCM 1803 / JCM 6124 / NCDO 523 / NBRC 100496 / NCIMB 8023 / NCTC 12954 / NRRL B-1118 / 37Y): carB (Q03WW7)
- Ligilactobacillus salivarius (strain UCC118) (Lactobacillus salivarius): carB (Q1WVA9)
- Limosilactobacillus fermentum (strain NBRC 3956 / LMG 18251) (Lactobacillus fermentum): carB (B2GD06)
- Limosilactobacillus reuteri (strain DSM 20016) (Lactobacillus reuteri): carB (A5VHN6)
- Limosilactobacillus reuteri subsp. reuteri (strain JCM 1112) (Lactobacillus reuteri): carB (B2G564)
- Listeria innocua serovar 6a (strain ATCC BAA-680 / CLIP 11262): carA (Q92AH2), carB (Q92AH3)
- Listeria monocytogenes serotype 4a (strain HCC23): carB (B8DDR7)
- Listeria monocytogenes serotype 4b (strain CLIP80459): carB (C1KWD4)
- Listeria monocytogenes serotype 4b (strain F2365): carA (Q71YI0), carB (Q71YI1)
- Listeria monocytogenes serovar 1/2a (strain ATCC BAA-679 / EGD-e): carA (Q8Y664), carB (Q8Y665)
- Listeria welshimeri serovar 6b (strain ATCC 35897 / DSM 20650 / CCUG 15529 / CIP 8149 / NCTC 11857 / SLCC 5334 / V8): carB (A0AJU0)
- Lysinibacillus sphaericus (strain C3-41): carB (B1HQC1)
- Macrococcoides caseolyticum (strain JCSC5402) (Macrococcus caseolyticus): carB (B9EB69)
- Maricaulis maris (strain MCS10) (Caulobacter maris): carA (Q0AMR3)
- Maridesulfovibrio salexigens (strain ATCC 14822 / DSM 2638 / NCIMB 8403 / VKM B-1763) (Desulfovibrio salexigens): carA (C6C0A9)
- Mesocricetus auratus (Golden hamster): CAD (P08955)
- Mesorhizobium japonicum (strain LMG 29417 / CECT 9101 / MAFF 303099) (Mesorhizobium loti (strain MAFF 303099)): carA (Q98IA7), carB (Q98I87)
- Metallosphaera sedula (strain ATCC 51363 / DSM 5348 / JCM 9185 / NBRC 15509 / TH2): carA (A4YI77)
- Methanobrevibacter smithii (strain ATCC 35061 / DSM 861 / OCM 144 / PS): carB (A5UKG5)
- Methanocaldococcus jannaschii (strain ATCC 43067 / DSM 2661 / JAL-1 / JCM 10045 / NBRC 100440) (Methanococcus jannaschii): carA (Q58425), carB1 (Q58773), carB2 (Q58776)
- Methanococcus maripaludis (strain C5 / ATCC BAA-1333): carA (A4G0Y3)
- Methanococcus maripaludis (strain C6 / ATCC BAA-1332): carA (A9A972)
- Methanococcus maripaludis (strain C7 / ATCC BAA-1331): carA (A6VHH7)
- Methanococcus maripaludis (strain DSM 14266 / JCM 13030 / NBRC 101832 / S2 / LL): carA (Q6LWW5)
- Methanococcus vannielii (strain ATCC 35089 / DSM 1224 / JCM 13029 / OCM 148 / SB): carA (A6UQN4)
- Methanocorpusculum labreanum (strain ATCC 43576 / DSM 4855 / Z): carB (A2SQ53)
- Methanoculleus marisnigri (strain ATCC 35101 / DSM 1498 / JR1): carB (A3CU73)
- Methanopyrus kandleri (strain AV19 / DSM 6324 / JCM 9639 / NBRC 100938): carA (Q8TY15), carB1 (Q8TWX0), carB2 (Q8TUT7)
- Methanoregula boonei (strain DSM 21154 / JCM 14090 / 6A8): carB (A7I6J1)
- Methanosarcina acetivorans (strain ATCC 35395 / DSM 2834 / JCM 12185 / C2A): carA (Q8TNY3), carB (Q8TNY4)
- Methanosarcina barkeri: carB (P13258)
- Methanosarcina barkeri (strain Fusaro / DSM 804): carB (Q469Z7)
- Methanosarcina mazei (strain ATCC BAA-159 / DSM 3647 / Goe1 / Go1 / JCM 11833 / OCM 88) (Methanosarcina frisia): carA (Q8Q0U4), carB (P58944)
- Methanosphaerula palustris (strain ATCC BAA-1556 / DSM 19958 / E1-9c): carB (B8GEA3)
- Methanospirillum hungatei JF-1 (strain ATCC 27890 / DSM 864 / NBRC 100397 / JF-1): carB (Q2FLD9)
- Methanothermobacter thermautotrophicus (strain ATCC 29096 / DSM 1053 / JCM 10044 / NBRC 100330 / Delta H) (Methanobacterium thermoautotrophicum): carA (O27079), carB (O27077)
- Methanothrix thermoacetophila (strain DSM 6194 / JCM 14653 / NBRC 101360 / PT) (Methanosaeta thermophila): carB (A0B8K9)
- Micrococcus luteus (strain ATCC 4698 / DSM 20030 / JCM 1464 / CCM 169 / CCUG 5858 / IAM 1056 / NBRC 3333 / NCIMB 9278 / NCTC 2665 / VKM Ac-2230) (Micrococcus lysodeikticus): carB (C5CCF1)
- Mus musculus (Mouse): Cad (B2RQC6)
- Mycobacterium bovis (strain ATCC BAA-935 / AF2122/97): carA (Q7U055), carB (Q7U054)
- Mycobacterium leprae (strain TN): carA (Q9CCR3), carB (Q9CCR2)
- Mycobacterium sp. (strain JLS): carB (A3PZ65)
- Mycobacterium sp. (strain KMS): carB (A1UFK4)
- Mycobacterium sp. (strain MCS): carB (Q1B9F9)
- Mycobacterium tuberculosis (strain ATCC 25618 / H37Rv): carA (P9WPK5), carB (P9WPK3)
- Mycobacterium tuberculosis (strain CDC 1551 / Oshkosh): carA (P9WPK4), carB (P9WPK2)
- Mycolicibacterium gilvum (strain PYR-GCK) (Mycobacterium gilvum (strain PYR-GCK)): carB (A4TBY6)
- Mycolicibacterium paratuberculosis (strain ATCC BAA-968 / K-10) (Mycobacterium paratuberculosis): carA (Q741H2)
- Mycolicibacterium vanbaalenii (strain DSM 7251 / JCM 13017 / BCRC 16820 / KCTC 9966 / NRRL B-24157 / PYR-1) (Mycobacterium vanbaalenii): carB (A1T8H1)
- Myxococcus xanthus (strain DK1622): carB (Q1D6Y8)
- Natranaerobius thermophilus (strain ATCC BAA-1301 / DSM 18059 / JW/NM-WN-LF): carB (B2A170)
- Neisseria gonorrhoeae: carA (Q50983), carB (Q59599)
- Neisseria meningitidis serogroup A / serotype 4A (strain DSM 15465 / Z2491): carA (Q9JVZ6), carB (Q9JW02)
- Neisseria meningitidis serogroup B (strain ATCC BAA-335 / MC58): carA (Q9JXX4), carB (Q9JXW8)
- Neurospora crassa (strain ATCC 24698 / 74-OR23-1A / CBS 708.71 / DSM 1257 / FGSC 987): arg-2 (P22572), arg-3 (Q7SH52), pyr-3 (Q7S8A6)
- Nitratidesulfovibrio vulgaris (strain ATCC 29579 / DSM 644 / CCUG 34227 / NCIMB 8303 / VKM B-1760 / Hildenborough) (Desulfovibrio vulgaris): carA (Q726J4)
- Nitratidesulfovibrio vulgaris (strain DP4) (Desulfovibrio vulgaris): carA (A1VA26)
- Nitratidesulfovibrio vulgaris (strain DSM 19637 / Miyazaki F) (Desulfovibrio vulgaris): carA (Q8KZA0)
- Nostoc sp. (strain PCC 7120 / SAG 25.82 / UTEX 2576): carA (Q8YXQ7), carB (Q8YQL2)
- Oceanobacillus iheyensis (strain DSM 14371 / CIP 107618 / JCM 11309 / KCTC 3954 / HTE831): carA (Q8CXH8)
- Oenococcus oeni (strain ATCC BAA-331 / PSU-1): carB (Q04H29)
- Oryza sativa subsp. japonica (Rice): CARA (Q6YV23), CARB (B9EXM2)
- Paenarthrobacter aurescens (strain TC1): carB (A1R6Z3)
- Parastagonospora nodorum (strain SN15 / ATCC MYA-4574 / FGSC 10173) (Glume blotch fungus) (Phaeosphaeria nodorum): CPA1 (Q0U5H7)
- Parasynechococcus marenigrum (strain WH8102): carA (Q7U7F9)
- Pasteurella multocida (strain Pm70): carA (Q9CKV3), carB (Q9CKV0)
- Pectobacterium atrosepticum (strain SCRI 1043 / ATCC BAA-672) (Erwinia carotovora subsp. atroseptica): carA (Q6D0C8)
- Pediococcus pentosaceus (strain ATCC 25745 / CCUG 21536 / LMG 10740 / 183-1w): carB (Q03HB0)
- Pelotomaculum thermopropionicum (strain DSM 13744 / JCM 10971 / SI): carB (A5D508)
- Photobacterium profundum (strain SS9): carA (Q6LUK6)
- Photorhabdus laumondii subsp. laumondii (strain DSM 15139 / CIP 105565 / TT01) (Photorhabdus luminescens subsp. laumondii): carA (Q7N8W2)
- Polynucleobacter asymbioticus (strain DSM 18221 / CIP 109841 / QLW-P1DMWA-1) (Polynucleobacter necessarius subsp. asymbioticus): carA (A4SXM1)
- Polynucleobacter necessarius subsp. necessarius (strain STIR1): carA (B1XUM3)
- Porphyra purpurea (Red seaweed) (Ulva purpurea): carA (P51201)
- Prosthecochloris aestuarii (strain DSM 271 / SK 413): carA (B4S5S1)
- Pseudarthrobacter chlorophenolicus (strain ATCC 700700 / DSM 12829 / CIP 107037 / JCM 12360 / KCTC 9906 / NCIMB 13794 / A6) (Arthrobacter chlorophenolicus): carB (B8H8U5)
- Pseudomonas aeruginosa (strain ATCC 15692 / DSM 22644 / CIP 104116 / JCM 14847 / LMG 12228 / 1C / PRS 101 / PAO1): carA (P38098), carB (P38100)
- Pseudomonas putida (strain ATCC 47054 / DSM 6125 / CFBP 8728 / NCIMB 11950 / KT2440): carA (Q88DU5), carB (Q88DU6)
- Pseudomonas syringae pv. tomato (strain ATCC BAA-871 / DC3000): carA (Q87WP3), carB (Q87WP4)
- Pseudothermotoga lettingae (strain ATCC BAA-301 / DSM 14385 / NBRC 107922 / TMO) (Thermotoga lettingae): carB (A8F453)
- Pyrobaculum aerophilum (strain ATCC 51768 / DSM 7523 / JCM 9630 / CIP 104966 / NBRC 100827 / IM2): carA (Q8ZY49), carB (Q8ZY48)
- Pyrococcus furiosus (strain ATCC 43587 / DSM 3638 / JCM 8422 / Vc1): carA (Q8U086), carB (Q8U085)
- Pyropia yezoensis (Susabi-nori) (Porphyra yezoensis): carA (Q1XDT6)
- Ralstonia nicotianae (strain ATCC BAA-1114 / GMI1000) (Ralstonia solanacearum): carA (Q8XZ85), carB (Q8XZ83)
- Renibacterium salmoninarum (strain ATCC 33209 / DSM 20767 / JCM 11484 / NBRC 15589 / NCIMB 2235): carB (A9WSA8)
- Rhizobium meliloti (strain 1021) (Ensifer meliloti) (Sinorhizobium meliloti): carA (Q92N95), carB (Q92PZ4)
- Rhodopirellula baltica (strain DSM 10527 / NCIMB 13988 / SH1): carA (Q7UGJ6), carB (Q7UJ58)
- Rubrivivax gelatinosus (strain NBRC 100245 / IL144): carA (Q9JP87)
- Rubrobacter xylanophilus (strain DSM 9941 / JCM 11954 / NBRC 16129 / PRD-1): carB (Q1AVY9)
- Ruegeria pomeroyi (strain ATCC 700808 / DSM 15171 / DSS-3) (Silicibacter pomeroyi): carA (Q5LTN6)
- Saccharolobus islandicus (strain L.S.2.15 / Lassen #1) (Sulfolobus islandicus): carB (C3MQE3)
- Saccharolobus islandicus (strain M.14.25 / Kamchatka #1) (Sulfolobus islandicus): carB (C3MW21)
- Saccharolobus islandicus (strain M.16.27) (Sulfolobus islandicus): carB (C3N664)
- Saccharolobus islandicus (strain M.16.4 / Kamchatka #3) (Sulfolobus islandicus): carB (C4KHM7)
- Saccharolobus islandicus (strain Y.G.57.14 / Yellowstone #1) (Sulfolobus islandicus): carB (C3NEM0)
- Saccharolobus islandicus (strain Y.N.15.51 / Yellowstone #2) (Sulfolobus islandicus): carB (C3NH23)
- Saccharolobus solfataricus (strain ATCC 35092 / DSM 1617 / JCM 11322 / P2) (Sulfolobus solfataricus): carA (Q59968), carB (Q59969)
- Saccharomyces cerevisiae (strain ATCC 204508 / S288c) (Baker's yeast): CPA1 (P07258), CPA2 (P03965), URA2 (P07259)
- Salmonella typhi: carA (Q8Z9L8), carB (Q8Z9L7)
- Salmonella typhimurium (strain LT2 / SGSC1412 / ATCC 700720): carA (P14845), carB (P14846)
- Schizosaccharomyces pombe (strain 972 / ATCC 24843) (Fission yeast): arg5 (O60060), arg4 (O94313), ura1 (Q09794)
- Shewanella oneidensis (strain ATCC 700550 / JCM 31522 / CIP 106686 / LMG 19005 / NCIMB 14063 / MR-1): carA (Q8EHS6)
- Shigella flexneri: carB (P63738)
- Solidesulfovibrio magneticus (strain ATCC 700980 / DSM 13731 / RS-1) (Desulfovibrio magneticus): carA (C4XRH8)
- Squalus acanthias (Spiny dogfish): CAD (Q91437)
- Staphylococcus aureus (strain COL): carA (Q5HGN0), carB (Q5HGM9)
- Staphylococcus aureus (strain JH1): carB (A6U122)
- Staphylococcus aureus (strain JH9): carB (A5IS88)
- Staphylococcus aureus (strain MRSA252): carA (Q6GHN3), carB (Q6GHN2)
- Staphylococcus aureus (strain MSSA476): carA (Q6GA11), carB (Q6GA10)
- Staphylococcus aureus (strain MW2): carA (P63730), carB (P58940)
- Staphylococcus aureus (strain Mu3 / ATCC 700698): carB (A7X1F4)
- Staphylococcus aureus (strain Mu50 / ATCC 700699): carA (P63729), carB (P63739)
- Staphylococcus aureus (strain N315): carA (P99147), carB (P63740)
- Staphylococcus aureus (strain NCTC 8325 / PS 47): carB (Q2FZ72)
- Staphylococcus aureus (strain Newman): carB (A6QGA4)
- Staphylococcus aureus (strain USA300 / TCH1516): carB (A8Z3P0)
- Staphylococcus aureus (strain USA300): carB (Q2FHN5)
- Staphylococcus aureus (strain bovine RF122 / ET3-1): carB (Q2YXG5)
- Staphylococcus carnosus (strain TM300): carB (B9DPN2)
- Staphylococcus epidermidis (strain ATCC 12228 / FDA PCI 1200): carA (Q8CPJ5), carB (Q8CPJ4)
- Staphylococcus epidermidis (strain ATCC 35984 / DSM 28319 / BCRC 17069 / CCUG 31568 / BM 3577 / RP62A): carA (Q5HPY9), carB (Q5HPY8)
- Staphylococcus haemolyticus (strain JCSC1435): carA (Q4L5Q4), carB (Q4L5Q5)
- Staphylococcus saprophyticus subsp. saprophyticus (strain ATCC 15305 / DSM 20229 / NCIMB 8711 / NCTC 7292 / S-41): carA (Q49WY3), carB (Q49WY4)
- Streptococcus agalactiae serotype III (strain NEM316): carA (P63731), carB (Q8E5F5)
- Streptococcus agalactiae serotype Ia (strain ATCC 27591 / A909 / CDC SS700): carB (Q3K150)
- Streptococcus agalactiae serotype V (strain ATCC BAA-611 / 2603 V/R): carA (P63732), carB (Q8DZQ7)
- Streptococcus equi subsp. equi (strain 4047): carB (C0M756)
- Streptococcus equi subsp. zooepidemicus (strain H70): carB (C0MEH1)
- Streptococcus gordonii (strain Challis / ATCC 35105 / BCRC 15272 / CH1 / DL1 / V288): carB (A8AX83)
- Streptococcus mutans serotype c (strain ATCC 700610 / UA159): carA (Q8DUP4), carB (Q8DUP3)
- Streptococcus pneumoniae (strain 70585): carB (C1C7Q3)
- Streptococcus pneumoniae (strain ATCC 700669 / Spain 23F-1): carB (B8ZJT9)
- Streptococcus pneumoniae (strain ATCC BAA-255 / R6): carA (P63734), carB (Q8CWR0)
- Streptococcus pneumoniae (strain CGSP14): carB (B2IQ67)
- Streptococcus pneumoniae (strain Hungary19A-6): carB (B1IC65)
- Streptococcus pneumoniae (strain JJA): carB (C1CEM9)
- Streptococcus pneumoniae (strain P1031): carB (C1CL09)
- Streptococcus pneumoniae (strain Taiwan19F-14): carB (C1CR31)
- Streptococcus pneumoniae serotype 19F (strain G54): carB (B5E512)
- Streptococcus pneumoniae serotype 2 (strain D39 / NCTC 7466): carB (Q04K48)
- Streptococcus pneumoniae serotype 4 (strain ATCC BAA-334 / TIGR4): carA (P63733), carB (Q97QE4)
- Streptococcus pyogenes serotype M1: carA (P63735), carB (Q9A0C6)
- Streptococcus pyogenes serotype M18 (strain MGAS8232): carA (P58894), carB (P58941)
- Streptococcus pyogenes serotype M3 (strain ATCC BAA-595 / MGAS315): carA (P0DA12), carB (P0DA14)
- Streptococcus pyogenes serotype M3 (strain SSI-1): carA (P0DA13), carB (P0DA15)
- Streptococcus pyogenes serotype M49 (strain NZ131): carB (B5XKW2)
- Streptococcus pyogenes serotype M5 (strain Manfredo): carB (A2RF60)
- Streptococcus pyogenes serotype M6 (strain ATCC BAA-946 / MGAS10394): carA (Q5XCR8), carB (Q5XCR6)
- Streptococcus sanguinis (strain SK36): carB (A3CNI5)
- Streptococcus thermophilus (strain ATCC BAA-250 / LMG 18311): carB (Q5M5F6)
- Streptococcus thermophilus (strain ATCC BAA-491 / LMD-9): carB (Q03LT8)
- Streptococcus thermophilus (strain CNRZ 1066): carB (Q5M0W9)
- Streptococcus uberis (strain ATCC BAA-854 / 0140J): carB (B9DRV7)
- Streptomyces avermitilis (strain ATCC 31267 / DSM 46492 / JCM 5070 / NBRC 14893 / NCIMB 12804 / NRRL 8165 / MA-4680): carA (Q827Q8), carB (Q827Q7)
- Streptomyces coelicolor (strain ATCC BAA-471 / A3(2) / M145): carA (Q9KXR5), carB (Q9KXR6)
- Streptomyces griseus subsp. griseus (strain JCM 4626 / CBS 651.72 / NBRC 13350 / KCC S-0626 / ISP 5235): carB (B1W463)
- Stutzerimonas stutzeri (Pseudomonas stutzeri): carA (P38099)
- Sulfolobus acidocaldarius (strain ATCC 33909 / DSM 639 / JCM 8929 / NBRC 15157 / NCIMB 11770): carA (Q4J8E9), carB (Q4J8E8)
- Sulfurisphaera tokodaii (strain DSM 16993 / JCM 10545 / NBRC 100140 / 7) (Sulfolobus tokodaii): carA (Q970U8), carB (Q970U7)
- Symbiobacterium thermophilum (strain DSM 24528 / JCM 14929 / IAM 14863 / T): carA (Q67Q55), carB (Q67Q54)
- Synechococcus elongatus (strain ATCC 33912 / PCC 7942 / FACHB-805) (Anacystis nidulans R2): carA (Q31LB7)
- Synechococcus sp. (strain ATCC 27144 / PCC 6301 / SAUG 1402/1) (Anacystis nidulans): carA (Q5N0L0)
- Synechococcus sp. (strain RCC307): carA (A5GTM5)
- Synechocystis sp. (strain ATCC 27184 / PCC 6803 / Kazusa): carA (P74587), carB (Q55756)
- Syntrophotalea carbinolica (strain DSM 2380 / NBRC 103641 / GraBd1) (Pelobacter carbinolicus): carA (Q3A450)
- Teredinibacter turnerae (strain ATCC 39867 / T7901): carA (C5BQ30)
- Thermoanaerobacter pseudethanolicus (strain ATCC 33223 / 39E) (Clostridium thermohydrosulfuricum): carB (B0KBW4)
- Thermoanaerobacter sp. (strain X514): carB (B0K4D7)
- Thermomicrobium roseum (strain ATCC 27502 / DSM 5159 / P-2): carB (B9KXM5)
- Thermoplasma acidophilum (strain ATCC 25905 / DSM 1728 / JCM 9062 / NBRC 15155 / AMRC-C165): carA (Q9HK16), carB (Q9HK17)
- Thermoplasma volcanium (strain ATCC 51530 / DSM 4299 / JCM 9571 / NBRC 15438 / GSS1): carA (Q97AJ4), carB (Q97AJ3)
- Thermosynechococcus vestitus (strain NIES-2133 / IAM M-273 / BP-1): carA (Q8DKU5)
- Thermotoga maritima (strain ATCC 43589 / DSM 3109 / JCM 10099 / NBRC 100826 / MSB8): carA (Q9WZ28), carB (Q9WZ27)
- Thermotoga neapolitana (strain ATCC 49049 / DSM 4359 / NBRC 107923 / NS-E): carB (B9KB91)
- Thermotoga petrophila (strain ATCC BAA-488 / DSM 13995 / JCM 10881 / RKU-1): carB (A5IJL8)
- Thermotoga sp. (strain RQ2): carB (B1L8T8)
- Thermus thermophilus (strain ATCC 27634 / DSM 579 / HB8): carA (Q5SLL3), carB (Q5SKN1)
- Thermus thermophilus (strain ATCC BAA-163 / DSM 7039 / HB27): carA (Q72GZ0), carB (P96495)
- Thioalkalivibrio sulfidiphilus (strain HL-EbGR7): carA (B8GNX4)
- Trichoderma virens (Gliocladium virens) (Hypocrea virens): cpa1 (P87183)
- Vibrio cholerae serotype O1 (strain ATCC 39315 / El Tor Inaba N16961): carA (Q9KPH8), carB (Q9KPH9)
- Vibrio parahaemolyticus serotype O3:K6 (strain RIMD 2210633): carA (Q87SF4), carB (Q87SF3)
- Vibrio vulnificus (strain CMCP6): carA (Q8DEM1), carB (Q8DEM2)
- Vibrio vulnificus (strain YJ016): carA (Q7MNU1), carB (Q7MNU0)
- Wigglesworthia glossinidia brevipalpis: carA (Q8D3H7)
- Xanthomonas campestris pv. campestris (strain ATCC 33913 / DSM 3586 / NCPPB 528 / LMG 568 / P 25): carA (P58896), carB (P58943)
- Xanthomonas citri pv. citri (strain 306): carA (P58895), carB (P58942)
- Xylella fastidiosa (strain 9a5c): carA (Q9PEC2), carB (Q9PEC1)
- Xylella fastidiosa (strain Temecula1 / ATCC 700964): carA (Q87EB9), carB (Q87EB8)
- Yarrowia lipolytica (strain CLIB 122 / E 150) (Yeast) (Candida lipolytica): CPA1 (Q6C9Y4)
- Yersinia pestis: carA (Q8ZIL5), carB (Q8ZIL4)
- Yersinia pseudotuberculosis serotype I (strain IP32953): carA (Q66ER8)
- Zymomonas mobilis subsp. mobilis (strain ATCC 31821 / ZM4 / CP4): carA (O50235), carB (O50236)
